Organism: Roseovarius sp. 217
Source: RegPrecise 3
Regulator type: Transcription factor
Regulation mode: activator
Size: 6 genes in 5 operons
Method: comparative genomics reconstruction; positions are relative to the first gene's start codon

Regulated operons:
- cadR-czcD. Site: ATCCTCTAGCTACTGTAGGTT at -135 (score 5.7). Genes: cadR (ROS217_02950): Cadmium resistance transcriptional regulator, MerR family; czcD (ROS217_02945): Co/Zn/Cd efflux protein.
- PF03734. Site: AAGCTCTAGTGGGTGGAGGTC at -60 (score 5.1). Genes: PF03734 (ROS217_02925): hypothetical protein.
- PF03734. Site: AAGCTCTAGTTGGTAGAGGTT at -111 (score 5.3). Genes: PF03734 (ROS217_02920): hypothetical protein.
- czcD. Site: AAGCTCTAGTCACTAGAGAGA at -128 (score 5.8). Genes: czcD (ROS217_13921): Co/Zn/Cd efflux protein.
- cadA. Site: AAGCTCTAGTTACTGTAGGGG at -271 (score 5.3). Genes: cadA (ROS217_03080): Lead, cadmium, zinc and mercury transporting ATPase (EC 3.6.3.3).

Regulon: CadR-PbrR regulon
Biological process: Lead resistance; Cadmium resistance
Effector: Lead ion, (Pb2+); Cadmium, ion (Cd2+)
Regulator family: MerR
Regulator locus tag: ROS217_13926, ROS217_02950, ROS217_02300
Regulog: CadR-PbrR - Rhodobacterales
